Organism: Escherichia coli O139:H28 (strain E24377A / ETEC)

Member: Ethanolamine ammonia-lyase small subunit, gene eutC (EcE24377A_2726), UniProt A7ZPP0, EC 4.3.1.7
  ethanolamine = acetaldehyde + NH4(+) [RHEA:15313]
  Cofactors: adenosylcob(III)alamin
  Location: Bacterial microcompartment
  Evidence for the pathway: by sequence model

Pathway: ethanolamine degradation (amine and polyamine degradation) in Escherichia coli O139:H28 (strain E24377A / ETEC).
